Lipid topogenesis – 35 years on
Lipid topogenesis – 35 years on. Neha Chauhan, et al. Biochim Biophys Acta. ;1861(8 Pt B):757-766. PMC4907860, F1

Phosphatidic acid is synthesized in multiple steps from glycerol-3-phosphate (obtained from glycolysis or the phosphorylation of glycerol) and fatty acyl-CoA. It is the precursor of diacylglycerol and the liponucleotide CDP-diacylglycerol, both of which are used for phospholipid biosynthesis. Phospholipids are synthesized by pathways that use a CDP-alcohol as an activated precursor. The activated lipid tail CDP-diacylglycerol is used, for example, in the synthesis of phosphatidylinositol (PI) in eukaryotes and PI-phosphates in prokaryotes. Alternatively, a water-soluble CDP-alcohol, e.g. CDP-choline or CDP-ethanolamine, is combined with diacylglycerol to generate phosphatidylcholine (PC) or phosphatidylethanolamine (PE). Diacylglycerol is also used for the synthesis of the neutral lipid triacylglycerol. CDS, cytidine-diphosphate diacylglycerol synthase; CPT, cholinephosphotransferase; CEPT, choline/ethanolamine phosphotransferase; DGAT, diacylglycerol acyltransferase; EPT, ethanolamine phosphotransferase; PIS, phosphatidylinositol synthase.
